Organism: Homo sapiens

Regulation collected from pathway and interaction resources:
- AR (Androgen receptor) regulates transcription of [this gene product] [HTRIdb; PMID 20610535]

Intercellular roles and location: intracellular

Target: LINC01547
Identifier: P58512
Protein name: Uncharacterized protein encoded by LINC01547